# TAB2 (TGF-beta activated kinase 1 (MAP3K7) binding protein 2)

Organism: Homo sapiens
Source: PhosphoSitePlus regulatory sites

Modified sites with a known effect (5):
- K329 sumoylation: RKNQIEIkLEPPQRN | function: molecular association, regulation | process: signaling pathway regulation; transcription, inhibited | note: inhibition of TRAF6/TAB2/TAK1 complex and downstream MAPK and NF-?B pathway | PMID 24096733; 33184450
- S419 phosphorylation: NSGASAAsRNMSGQV | function: molecular association, regulation; intracellular localization | protein binding: ER-alpha (induced) | PMID 12150997; 27992601
- S423 phosphorylation: SAASRNMsGQVSMGP | function: molecular association, regulation; intracellular localization | protein binding: ER-alpha (induced) | PMID 12150997; 27992601
- K562 sumoylation: KKKLDKLkSEVNEME | function: molecular association, regulation | process: transcription, inhibited; signaling pathway regulation | note: inhibition of TRAF6/TAB2/TAK1 complex and downstream MAPK and NF-?B pathway | PMID 33184450
- K611 ubiquitylation: IDIDCLTkEIDLFQA | function: protein degradation | PMID 36681779

Protein type: Adaptor/scaffold
UniProt: Q9NYJ8
